Reaction: 2-chloro-4-methyl-cis-dienelactone = H(+) + 2-chloro-4-methyl-cis,cis-muconate
Mass and charge balanced.

The same reaction in each source database:
- MetaCyc: 2-chloro-4-methyl-cis-dienelactone <=> 2-chloro-4-methyl-cis,cis-muconate + H+
- ModelSEED: H+ + 2-chloro-4-methyl-cis,cis-muconate = 2-chloro-4-methyl-cis-dienelactone

Names: RXN-9898.c; chloromuconate cycloisomerase
EC numbers: 5.5.1.7 (chloromuconate cycloisomerase)
Source identifiers: MetaCyc RXN-9898, ModelSEED rxn25917
MetaNetX MNXR123061
